VASP (Homo sapiens): relations recorded in Comparative Toxicogenomics Database
Pathway Commons computed the links between genes from records about chemicals. Many just mean that two genes share a chemical or a treatment in the cited papers.

VASP has its expression controlled by FGF2 [PMID 37664457]; IGBP1 [PMID 29984889]; INS [PMID 28628672].
VASP has its state changed by CYP2C19 [PMID 16772608]; PTEN [PMID 18819937].
VASP is affected by 2,4,6-tribromophenol [PMID 31675489]; 2,4-dibromophenyl 2,4,6-tribromophenyl ether [PMID 31675489]; 3,3',5,5'-tetrabromobisphenol A [PMID 31675489]; 3-isobutyl-1-methyl-7H-xanthine [PMID 28628672]; 4,4'-sulfonyldiphenol [PMID 28628672, 34186270]; 8-(4-chlorophenylthio)-cGMP [PMID 11799084, 16166323]; ADP [PMID 25329809]; Bisphenol B [PMID 34186270]; N(alpha)-methyl-L-tryptophan [PMID 31054353]; N-[2-(4-bromocinnamylamino)ethyl]isoquinoline-5-sulfonamide [PMID 22363678, 32409581]; Resveratrol [PMID 17868048, 18089832, 18716157, 23557933, 25550561, 25936796]; SB 203580 [PMID 24677693]; Silidianin [PMID 29439388]; U0126 [PMID 24677693]; Vincristine [PMID 23649840]; all-trans-retinoic acid [PMID 15498508, 33167477]; aristolochic acid A [PMID 33212167]; atrazine [PMID 22378314]; benzatropine [PMID 34122009]; benzo[a]pyrene [PMID 26238291]; bis(2-ethylhexyl) phthalate [PMID 31163220]; bisphenol A [PMID 28628672, 29275510, 30816183, 31675489, 32528016, 34186270 and 2 more]; bortezomib [PMID 20977926]; butanal [PMID 26079696]; cadmium atom [PMID 22562489].
VASP is affected by caffeine [PMID 35688186]; cannabidiol [PMID 34122009]; clopidogrel; cobalt dichloride [PMID 19320972]; colforsin daropate hydrochloride [PMID 18182247, 32409581]; copper(II) sulfate [PMID 19549813]; curcumin [PMID 17198877]; cyclosporin A [PMID 25562108, 27989131]; dexamethasone [PMID 28628672]; doxorubicin [PMID 29803840]; ethanol [PMID 29432896]; genistein [PMID 22228119]; indometacin [PMID 28628672]; ivermectin [PMID 32959892]; microcystin-LR [PMID 23929704, 24677693, 27352821, 27393157]; nickel atom [PMID 24768652]; nitroglycerin [PMID 14551241, 15331769, 17868048, 20129490]; progesterone [PMID 18497975]; prostaglandin E1 [PMID 20129490]; silibinin [PMID 29439388]; silychristin [PMID 29439388]; sulindac sulfone [PMID 16166323]; sunitinib [PMID 31533062]; tacrolimus hydrate [PMID 29380240]; tamibarotene [PMID 15498508].
VASP is affected by testosterone enanthate [PMID 17440010]; thimerosal [PMID 27188386]; valproic acid [PMID 17292431, 21427059, 22045034, 23179753, 25979313, 29154799].